Reaction: L-Tryptophan + Enzyme-ferric Fe(III) heme-Cyanide complex <-> Enzyme-ferric Fe(III) heme-Cyanide-Tryptophan complex (SABIO-RK)

Homo sapiens: indoleamine 2,3-dioxygenase (EC 1.13.11.52), IDO1 (P14902). Source: The role of serine 167 in human indoleamine 2,3-dioxygenase: a comparison with tryptophan 2,3-dioxygenase (PMID 18370410).
  - L-Tryptophan + Enzyme-ferric Fe(III) heme-Cyanide complex => Enzyme-ferric Fe(III) heme-Cyanide-Tryptophan complex
  - Enzyme-ferric Fe(III) heme-Cyanide complex + L-Tryptophan => Enzyme-ferric Fe(III) heme-Cyanide-Tryptophan complex
Homo sapiens: indoleamine 2,3-dioxygenase (EC 1.13.11.52), IDO1 (P14902). Source: Spectroscopic studies of ligand and substrate binding to human indoleamine 2,3-dioxygenase (PMID 20476772).
  - Enzyme-ferric Fe(III) heme-Cyanide complex + L-Tryptophan => Enzyme-ferric Fe(III) heme-Cyanide-Tryptophan complex